MNXR186811: protein arginine phosphatase

Reaction: H(+) + N(omega)-phospho-L-arginine residue + H2O = Protein-L-Arginines + phosphate
Mass and charge balanced.
Compounds:
- H(+) (MNXM1; mnx:PROTON), H, charge 1, SMILES [H+]
- N(omega)-phospho-L-arginine residue (MNXM728698; chebi:83226), C6H12N4O4P*2, charge -1, SMILES [*]N[C@@H](CCCNC(=[NH2+])NP(=O)([O-])[O-])C([*])=O
- H2O (WATER; mnx:WATER), H2O, charge 0, SMILES [H]O[H]
- Protein-L-Arginines (MNXM680854; seedM:cpd27935), C6H14N4O*2, charge 2, SMILES [*][NH2+][C@@H](CCCNC(N)=[NH2+])C([*])=O
- phosphate (MNXM9; chebi:43474), HO4P, charge -2, SMILES [H]OP(=O)([O-])[O-]
EC numbers: 3.9.1.2 (protein arginine phosphatase)

The same reaction in each source database:
- ModelSEED rxn46329: H2O + Protein-Arginine-Phosphates = Phosphate + Protein-L-Arginines
